# scaffold attachment factor B
KEGG ortholog K25092
Symbol: SAFB

Functional classification
  KEGG Orthology (KO) > Brite Hierarchies > Protein families: genetic information processing > Spliceosome
  Spliceosome > Other splicing related proteins > Spliceosome associated proteins (SAPs) > Other SAPs

Genes in model organisms
  Homo sapiens (human): SAFB, SAFB2
  Mus musculus (house mouse): Safb2, Safb
  Rattus norvegicus (rat): Safb2, Safb
  Danio rerio (zebrafish): safb

References
  Oesterreich S et al. Novel nuclear matrix protein HET binds to and influences activity of the HSP27 promoter in human breast cancer cells. J Cell Biochem 67:275-86 (1997) PMID:9328833
  Townson SM et al. SAFB2, a new scaffold attachment factor homolog and estrogen receptor corepressor. J Biol Chem 278:20059-68 (2003) PMID:12660241
